Organism: Mus musculus

Receptors in cell-cell communication lists:
- Ffar1 (Free fatty acid receptor 1): listed by MEBOCOST; metabolite receptor
- Ffar4 (Free fatty acid receptor 4): listed by MEBOCOST; metabolite receptor
- Pld2 (Phospholipase D2): listed by MEBOCOST; metabolite enzyme
- Slc27a5 (Long-chain fatty acid transport protein 5): listed by MEBOCOST; metabolite transporter

Ligand: Oleic acid